One subsystem of Ankrah2021 - Genome scale metabolic model of Drosophila gut microbe Acetobacter tropicalis (BioModels MODEL2002040004), a genome-scale metabolic model of Acetobacter tropicalis: 3 reactions and 4 genes.

1. Deoxyguanylate kinase (dGMP:ATP), EC 2.7.4.8
   ATP + dGMP <=> ADP + dGDP  (cytoplasm)
   Genes: AtDm6_0751

2. Ribonucleoside-diphosphate reductase (ADP), EC 1.17.4.1
   ADP + Reduced thioredoxin => dADP + H2O + Oxidized thioredoxin  (cytoplasm)
   Genes: AtDm6_2837 or AtDm6_2836

3. Nucleoside-diphosphate kinase (ATP:dADP), EC 2.7.4.6
   ATP + dADP <=> ADP + dATP  (cytoplasm)
   Genes: AtDm6_3279

Genes: AtDm6_0751, AtDm6_2837, AtDm6_2836, AtDm6_3279

Subsystem: Purine metabolism (Adenosine deoxyribonucleotides de novo biosynthesis)